Aqp12 (MGI:MGI:2664636)
GO-CAM causal activity model. Organism: Mus musculus.

Other statements:
- Aqp12 (located in cytoplasm) [direct assay: PMID 15809071]